Pathway: carnitine metabolism
Organism: Agrobacterium fabrum (strain C58 / ATCC 33970) (Agrobacterium tumefaciens (strain C58))

Class: Amine and polyamine metabolism

Member: L-carnitine dehydrogenase/betainyl-CoA thioesterase, gene Atu5344, UniProt Q7D3B2, EC 1.1.1.108, 3.1.2.33
  carnitine + NAD(+) = 3-dehydrocarnitine + NADH + H(+) [RHEA:19265]
  N,N,N-trimethylglycyl-CoA + H2O = glycine betaine + CoA + H(+) [RHEA:45716]
  Location: Cytoplasm
  Evidence for the pathway: by similarity
